SRP72P2 (Homo sapiens): relations recorded in Comparative Toxicogenomics Database

SRP72P2 is affected by perfluorooctanoic acid [PMID 36326898].